Candidate Homo sapiens genes, from OCR of the figure and alias matching: TLR4, COCH, TBK1
Candidate Mus musculus genes, from OCR of the figure and alias matching: Och, oh, Hc, Tlr4, Coch, Tbk1

Caption: Potential TLR4 signaling pathway induced by phytochemicals.
Paper: The Structure Basis of Phytochemicals as Metabolic Signals for Combating Obesity. Xiaoping Li, et al. Front Nutr. 2022;9:913883. PMC9234462, F1
Pathway figure: Structure Basis of Phytochemicals as Metabolic Signals for Combating Obesity
